D-myo-inositol-5-phosphate metabolism

Organisms with evidence: Arabidopsis thaliana
Source: PlantCyc 17.0

Identifier: PWY-6367
Pathway class: Cyclitol Biosynthesis; Phospholipid Biosynthesis
Expected taxonomic range: Eukaryota
References: PMID 18774718, 164246, 9367159, 11676921, 17008356, 16365287

Summary:
General Background myo-Inositol-containing phospholipids play an important role in the control of cellular functions within eukaryotic cells, being part of the intracellular signal transductions pathways from various regulators, including hormones, neurotransmitters, growth factors, and serum [PMID 164246]. When these regulators interact with their receptors in cell membranes, they induce the hydrolysis of certain phosphoinositides to produce second messenger molecules. phosphatidylinositol 5-phosphate was discovered in 1997 in mammalian fibroblasts as a source for phosphatidylinositol 4,5-bisphosphate [PMID 9367159], and is still considered the least-characterized member of the phosphoinositol family. It is believed to play a role as a regulator of membrane trafficking [PMID 18774718]. The best established pathway for the synthesis of phosphatidylinositol 5-phosphate is the dephosphorylation of 1-phosphatidyl-1D-myo-inositol 3,5-bisphosphate, catalyzed by a number of myotubularin-related phosphatases, such as MTMR3 [PMID 11676921] and MTMR14 [PMID 17008356]. Another source for the compound is the removal of the 4-phosphate group from a 1-phosphatidyl-1D-myo-inositol 4,5-bisphosphate by either of two dedicated phsphatases, encoded by TMEM55A and TMEM55B [PMID 16365287]. It has been shown that phosphatidylinositol 5-phosphate is phosphorylated to a 1-phosphatidyl-1D-myo-inositol 4,5-bisphosphate by phosphatidylinositol-5-phosphate 4-kinase, encoded by PIP4K2A [PMID 9367159]. However, the concentration of phosphatidylinositol 5-phosphate in the cell is very low (about 2% of phosphatidylinositol 4-phosphate), and thus it is unlikely that its main role is as a source of a 1-phosphatidyl-1D-myo-inositol 4,5-bisphosphate biosynthesis. However, the exact role of this compound in the cell is still unknown.

Reaction steps:
1. 1-phosphatidyl-1D-myo-inositol 3,5-bisphosphate + H2O => a 1-phosphatidyl-1D-myo-inositol 5-phosphate + phosphate (EC 3.1.3.95; RXN-10958)
   enzyme: Phosphatidylinositol-3,5-bisphosphate 3-phosphatase [Arabidopsis thaliana], encoded by AT3G10550; evidence: PMID 19901554. Note: Purified recombinant protein was assayed for phosphatase activities. The Arabidopsis enzyme displayed 3'-phosphatase activity against both Phosphatidylinositol-3,5-bisphosphate (PtdIns3,5P2) and Phosphatidylinositol-3-phosphate (PtdIns3P). Its activity was higher with PtdIns3,5P2 than with PtdIns3P indicating that the bi-phosphate is a preferred substrate for AtMTM1 (At3g10550).
2. a 1-phosphatidyl-1D-myo-inositol 5-phosphate + ATP => a 1-phosphatidyl-1D-myo-inositol 4,5-bisphosphate + ADP + H+ (EC 2.7.1.149; 2.7.1.149-RXN)
   no enzyme is linked to this step in the database
   follows step 3
3. a 1-phosphatidyl-1D-myo-inositol 4,5-bisphosphate + H2O => a 1-phosphatidyl-1D-myo-inositol 5-phosphate + phosphate (EC 3.1.3.78; RXN-9779)
   no enzyme is linked to this step in the database
4. a 1-phosphatidyl-1D-myo-inositol 4,5-bisphosphate + H2O => a 1,2-diacyl-sn-glycerol + D-myo-inositol (1,4,5)-trisphosphate + H+ (EC 3.1.4.11; 3.1.4.11-RXN)
   enzyme: phospholipase C [Arabidopsis thaliana], encoded by G-1101; located in membrane; evidence: PMID 11377433. Note: In plants, two types of PLC have been reported. Type I is in the cytosol and it hydrolyzes phosphotidylinositol (PI) and requires milimolar Ca 2+. Type II is in the plasma membrane which hydrolyzes phosphotidylinositol-4,5-bisphosphate (PIP2) and requires micromolar Ca2+. AtPLC2 is a type II PLC. Its catalytic activity has been proved in E.coli.
   enzyme: phosphatidylinositol 4,5-bisphosphate lipase C [Triticum aestivum], gene not recorded; activated by Mg2+, Ca2+; inhibited by Mn2+; evidence: PMID 1310875. Note: A phospholipase C was partially purified from highly purified wheat plasma membranes. The wheat phospholipase C acts on both phosphatidylinositol 4,5-bisphosphate, PI(4,5)P2, and phosphatidylinositol 4-phosphate (PI4P). The specific activities towards PI(4,5)P2 and PI4P were 10 umol/min/mg and 5 umol/min/mg, respectively. Phosphatidylinositol was not accepted as a substrate. The enzyme had an absolute requirement of Ca2+ for basal activity with both substrates. Mg2+ further enhanced the enzyme activities.
   enzyme: phospholipase C [Arabidopsis thaliana], gene not recorded; evidence: PMID 7732004. Note: The catalytic activity of AtPLC1 was demonstrated in E.coli. It is able to hydrolyze phosphotidylinositol-4,5-bisphosphate (PIP2), and the enzyme activity requires micromolar Ca2+.
   follows step 2

Genes (2): AT3G10550, G-1101
